# VPS15

Organism: Saccharomyces cerevisiae
Source: iPTMnet
Note: the organism is that of the substrates

Substrates (phosphorylation sites) (2):
- PAR32 (Par32p): S131 (PhosphoGRID); PMID 21177495
- YAR009C (truncated gag-pol fusion protein): S534 (PhosphoGRID); PMID 17330950, 18407956, 19779198, 21177495
